# Bacilysin Biosynthesis (PW123968)

Organism: Bacillus subtilis
Category: Metabolic

## Summary
Bacilysin is a non-ribosomally synthesized dipeptide antibiotic consisting of l-alanine residue at the N terminus and non-proteinogenic amino acid, l-anticapsin, at the C terminus linked by a peptide bond. It is known to be active against a wide range of bacteria and fungi and is synthesized by proteins in the bac operon of the gene cluster of the bacterial species Bacillus subtilis. This pathway shows the synthesis of bacilysin by B.subtilis and starts with the compound prephenate - the anionic form of prephenic acid and is an intermediate in the metabolism of many secondary metabolites. Its decarboxylation leads to the formation of the intermediates that lead up to the synthesis of the L-anticapsin intermediate that is produced by some Bacillus species and functions as a Trojan Horse antibiotic. Once inside the victim's cell, L-anticapsin is liberated by the action of peptidases and attacks the host so in order to protect the producers against inactivation of their own glucosamine synthase, L-alanine is ligated to the amino group of L-anticapsin, producing the benign dipeptide bacilysin. Bacilysin is excreted out of the cell and imported by the dipeptide permeases of susceptible bacterial or fungal cells. Bacilysin is then transported out of the B. subtilis cell via the transporter putative bacilysin exporter BacE.

## Compounds and other labels in the diagram
Cobalt; L-Alanine; L-Phenylalanine; NAD; NADH; Phenylpyruvic acid; Prephenate; Pyridoxal 5'-phosphate

## References
PMID 19776011, PMID 3121591, PMID 25644640